Organism: Homo sapiens

Complexes listed under this subunit:
1. CyclinD3/CDK11A: [this subunit], CDK11A [SIGNOR]

Subunit: CCND3